A compound

[Properties]
  Formula: C15H16F5NO2S2
  Exact mass: 401.0543
  Mol weight: 401.42

[Classification]
  Pesticides > Pesticides > Herbicides > Pyridine herbicides

This compound is Dithiopyr.
KEGG compound C18826

[Cross-references]
  CAS: 97886-45-8
  PubChem: 124489500
  ChEBI: 81987
